LINC01087 (Homo sapiens): relations recorded in Comparative Toxicogenomics Database

LINC01087 is affected by S-(1,2-dichlorovinyl)-L-cysteine [PMID 35811015]; lipopolysaccharide [PMID 35811015].